Pathway figure: Advances of Fibroblast Growth Factor/Receptor Signaling Pathway in Hepatocellular Carcinoma and its Pharmacotherapeutic Targets
Paper: Advances of Fibroblast Growth Factor/Receptor Signaling Pathway in Hepatocellular Carcinoma and its Pharmacotherapeutic Targets. Haijun Wang, et al. Front Pharmacol. 2021;12:650388. PMC8082422, F2
Automatic matches of the figure's words to Homo sapiens gene names (unchecked): PDK1, FGF19, GAB1, GRB2, FRS2, KLB, GSK3B, CTNNB1, FGFR4

Caption: FGF19–FGFR4 signaling pathways in HCC. FGF19, FGFR4, and KLB comprise the complex, and the activated complex stimulates a cascade of pathways, including the PI3K/AKT, RAS/RAF/MAPK, RAS/Ral/mTORC1, and GSK3β/β-catenin pathway. FGF19–FGFR4–KLB (β-klotho) signals are involved in proliferation, angiogenesis, anti-apoptosis, EMT, invasion, and drug resistance in target cells.
